# CBFB
Organism: Homo sapiens
Identifier: Q13951
Protein name: Core-binding factor subunit beta

Regulation collected from pathway and interaction resources:
- Signalling regulators without a cited paper, each activates CBFB: ATF2, FOS, JUNB [Wang]
- MYC (Myc proto-oncogene protein) induces transcription of CBFB [ExTRI, TRRUST, DoRothEA confidence D; PMID 12496475, 9064279]
- AR (Androgen receptor) regulates transcription of CBFB [HTRIdb; PMID 20610535]
- FOXP3 (Forkhead box protein P3) regulates transcription of CBFB [HTRIdb; PMID 20554955]
- GATA1 (Erythroid transcription factor) represses transcription of CBFB [ExTRI, NTNU.Curated, SIGNOR, TRRUST, DoRothEA confidence D; PMID 19825991]
- SP1 (Transcription factor Sp1) induces transcription of CBFB [TRRUST, DoRothEA confidence D; PMID 9064279]
- hsa-miR-125b targets the mRNA of CBFB [miRTarBase; PMID 21903586, 22689670]
- hsa-miR-145 targets the mRNA of CBFB [miRTarBase, miRecords, ncRDeathDB; PMID 19915607]
- hsa-miR-145-3p targets the mRNA of CBFB [ncRDeathDB; PMID 19915607]
- Small molecules without a cited paper, each acts on CBFB: 30323 [CancerDrugsDB]
- Binding partners, no direction known: CBFA2T2 [HPRD, SPIKE; PMID 9447981, 16713569]; CBFB [HINT, HPRD; PMID 10856244, 11276260, 37640699, 15138260]; CHGB [HPRD, SPIKE; PMID 16169070]; RUNX2 [BioGRID, HINT, HPRD; PMID 28500134, 33275876, 33961781, 34591612, 12434156]; RUNX3 [HINT, HPRD, HuRI, Wang; PMID 33961781, 9751710, 7622058]

Intercellular roles and location: intracellular